MNXR167795: reaction in the MetaNetX namespace

Reaction: H(+) (MNXM1) + ADP (MNXM40333) + 1,2-di-(9Z,12Z-octadecadienoyl)-sn-glycero-3-phosphate (MNXM731732) = ATP (MNXM3) + 1,2-di-(9Z,12Z-octadecadienoyl)-sn-glycerol (MNXM49611)
Mass and charge balanced.
Compounds:
- H(+) (MNXM1; mnx:PROTON), H, charge 1, SMILES [H+]
- ADP (MNXM40333; chebi:456216), C10H12N5O10P2, charge -3, SMILES NC1=NC=NC2=C1N=CN2[C@@H]1O[C@H](COP(=O)([O-])OP(=O)([O-])[O-])[C@@H](O)[C@H]1O
- 1,2-di-(9Z,12Z-octadecadienoyl)-sn-glycero-3-phosphate (MNXM731732; chebi:77128), C39H67O8P, charge -2, SMILES CCCCC/C=C\C/C=C\CCCCCCCC(=O)OC[C@H](COP(=O)([O-])[O-])OC(=O)CCCCCCC/C=C\C/C=C\CCCCC
- ATP (MNXM3; chebi:30616), C10H12N5O13P3, charge -4, SMILES NC1=NC=NC2=C1N=CN2[C@@H]1O[C@H](COP(=O)([O-])OP(=O)([O-])OP(=O)([O-])[O-])[C@@H](O)[C@H]1O
- 1,2-di-(9Z,12Z-octadecadienoyl)-sn-glycerol (MNXM49611; chebi:77127), C39H68O5, charge 0, SMILES CCCCC/C=C\C/C=C\CCCCCCCC(=O)OC[C@H](CO)OC(=O)CCCCCCC/C=C\C/C=C\CCCCC

The same reaction in each source database:
- Rhea 40355: 1,2-di-(9Z,12Z-octadecadienoyl)-sn-glycerol + ATP = 1,2-di-(9Z,12Z-octadecadienoyl)-sn-glycero-3-phosphate + ADP + H(+)
